Class: transporter

Ligands:
- DIOA (inhibitor, inhibition, non-selective; human)
- VU0240551 (inhibitor, inhibition, non-selective; pIC50 6.2; human; PMID 19279215)

Target: K-Cl cotransporter 2
Family: SLC12 family of cation-coupled chloride transporters
Genes: human SLC12A5; mouse Slc12a5; rat Slc12a5